Type: protein
Organism: Homo sapiens

Curated causal relations that act on it:
1. IGF1R (Insulin-like growth factor 1 receptor) up-regulates [this protein] by phosphorylation.
  Evidence (PMID 9553137; Homo sapiens): Insulin-like growth factor i acting through its receptor was as effective as insulin in eliciting tyrosine phosphorylation of irs-4.
2. INSR (Insulin receptor) up-regulates the activity of [this protein] by phosphorylation.
  Evidence (PMID 25905389; Mus musculus): The binding of insulin to the subunit of IR not only concentrates insulin at its site of action, but also induces conformational changes in the receptor, which in turn stimulates the tyrosine kinase activity intrinsic to the _ subunit of the IR and triggers the signaling cascades (Fig. 3). Insulin receptors trans phosphorylate several immediate substrates (on Tyr residues) including IRS1-4, Shc, and Gab 1, Cbl, APS, and P60dok.
3. CSNK1G2 (Casein kinase I isoform gamma-2) destabilizes [this protein] by phosphorylation at Ser859 (KDAASKPsGEGSFSK).
  Evidence (PMID 30026872; Homo sapiens, HEK-293T cell): [this protein] was phosphorylated at Ser859 by CK1γ2 in vitro and in vivo, which promoted the polyubiquitination and degradation of [this protein] through the ubiquitin/lysosome pathway by the carboxyl terminus of Hsc70-interacting protein(CHIP).
4. STUB1 (E3 ubiquitin-protein ligase CHIP) destabilizes [this protein] by polyubiquitination.
  Evidence (PMID 30026872; Homo sapiens, HEK-293T cell): [this protein] was phosphorylated at Ser859 by CK1γ2 in vitro and in vivo, which promoted the polyubiquitination and degradation of [this protein] through the ubiquitin/lysosome pathway by the carboxyl terminus of Hsc70-interacting protein(CHIP).

Regulated entity: IRS4
Identifier: O14654
Protein name: Insulin receptor substrate 4